KIAA0319L: pathway-derived functional interactions
Reactome functional interaction network. Organism: Homo sapiens.

KIAA0319L is acted on by [expression control] YY1.